# BgaR regulon

Organism: Bifidobacterium bifidum NCIMB 41171
Source: RegPrecise 3
Regulator type: Transcription factor
Size: 3 genes in 2 operons
Method: comparative genomics reconstruction; positions are relative to the first gene's start codon

Regulated operons:
- bgaR. Site: AAATGTTTGCGTTACCATGA at -128 (score 5.7). Genes: bgaR (BbifN4_010100008751): Transcriptional regulator for beta-galactosides utilization, LacI family.
- bgaZ-bgaB. Sites: CTATGTTTTGGTTACCATCA at -200 (score 4.7); TCATGGTAACGCAAACATTT at -118 (score 5.7). Genes: bgaZ (BbifN4_010100008756): Putative beta-galactoside ABC transport system, permease component 1; bgaB (BbifN4_010100008761): Beta-galactosidase (EC 3.2.1.23).

Biological process: Galactosides utilization
Effector: Beta-galactosides
Regulator family: LacI
Regulator locus tag: BbifN4_010100008751
Regulog: BgaR - Bifidobacteriaceae
